# IFNLR1
Organism: Homo sapiens
Protein name: Interferon lambda receptor 1

Ligands in cell-cell communication lists:
IFNL2 (Interferon lambda-2): listed by CellCall (via LIANA), CellTalkDB, Cellinker (via LIANA), ConnectomeDB2025, Guide to Pharmacology (via LIANA), LRdb, NicheNet v1, NicheNet v2, OmniPath ligrecextra, Qiao 2014, Ramilowski 2015, connectomeDB2020, iTALK; secreted ligand; literature supported; stimulation; PMID 12974481, 12469119, 17208301, 23331499
IFNL1 (Interferon lambda-1): listed by CellCall (via LIANA), CellTalkDB, ConnectomeDB2025, Guide to Pharmacology (via LIANA), LRdb, NicheNet v1, NicheNet v2, OmniPath ligrecextra, Qiao 2014, Ramilowski 2015, connectomeDB2020, iTALK; secreted ligand; literature supported; stimulation; PMID 12974481, 12469119, 17208301, 20934432, 23331499
IFNL3 (Interferon lambda-3): listed by Baccin 2019 (via LIANA), CellCall (via LIANA), CellTalkDB, ConnectomeDB2025, Guide to Pharmacology (via LIANA), LRdb, NicheNet v1, NicheNet v2, OmniPath ligrecextra, Ramilowski 2015, connectomeDB2020, iTALK; secreted ligand; literature supported; stimulation; PMID 12974481, 28329704, 17208301, 12469119, 23331499
IFNL4 (Interferon lambda-4): listed by ConnectomeDB2025, LIANA consensus, NicheNet v2, connectomeDB2020; secreted ligand; PMID 26134097
IL10 (Interleukin-10): listed by CellCall (via LIANA), Cellinker (via LIANA), LIANA consensus
Glycerol: listed by MetaLinksDB; metabolite binding; score 800
IL10RB (Interleukin-10 receptor subunit beta): listed by HPMR (via LIANA)